PREP (Homo sapiens): relations recorded in Comparative Toxicogenomics Database
Pathway Commons computed the links between genes from records about chemicals. Many just mean that two genes share a chemical or a treatment in the cited papers.

PREP has its expression controlled by NOG [PMID 27188386].
PREP has its state changed by AQP7 [PMID 11972053, 32406909]; AQP9 [PMID 11972053, 19341753, 32406909]; AS3MT [PMID 28537708, 32406909]; CTSL [PMID 23968587, 32406909]; GSTO1 [PMID 16930657, 32406909]; OGA; PNP [PMID 12928150, 19248796, 32406909]; SLCO1B1 [PMID 16479312, 32406909].
PREP is affected by 2,2',4,4'-Tetrabromodiphenyl ether [PMID 31675489]; Bisphenol B [PMID 34186270]; CGP 52608 [PMID 28238834]; Lactic Acid [PMID 30851411]; acetylsalicylic acid [PMID 15928584]; aflatoxin B1 [PMID 27153756]; all-trans-retinoic acid [PMID 21487212]; aristolochic acid A [PMID 33212167]; arsenite(3-) [PMID 32406909]; benzo[a]pyrene diol epoxide I [PMID 19150397]; bisphenol A [PMID 37567409]; bisphenol F [PMID 34186270]; cyclosporin A [PMID 20106945]; dorsomorphin [PMID 27188386]; enzyme inhibitor [PMID 23301498]; ethyl methanesulfonate [PMID 23649840]; formaldehyde [PMID 23649840]; ivermectin [PMID 32959892]; lead(0) [PMID 19921347]; menadione [PMID 20044591]; methyl methanesulfonate [PMID 23649840]; nickel atom [PMID 25583101]; phenobarbital [PMID 35881160]; phenylmercury acetate [PMID 26272509, 27188386]; sulindac sulfide [PMID 12734198].
PREP is affected by thapsigargin [PMID 22378314]; tunicamycin [PMID 22378314]; valproic acid [PMID 23179753, 25979313, 27188386, 28001369].
PREP is in a complex with G3BP1; RORA.